AMP biosynthesis via de novo pathway in Clostridium perfringens (strain 13 / Type A)

Class: Purine metabolism

Sub-pathway: AMP from IMP
Step 1 of 2: Adenylosuccinate synthetase, gene purA (CPE2622), UniProt Q8XH63, EC 6.3.4.4
  IMP + L-aspartate + GTP = N(6)-(1,2-dicarboxyethyl)-AMP + GDP + phosphate + 2 H(+) [RHEA:15753]
  Cofactors: Mg(2+)
  Location: Cytoplasm
  Function: Plays an important role in the de novo pathway of purine nucleotide biosynthesis. Catalyzes the first committed step in the biosynthesis of AMP from IMP.
  Evidence for the pathway: by sequence model
